CELB (cpd00158) in ModelSEED biochemistry

formula C12H22O11, charge 0, mass 342.0; SMILES OC[C@H]1O[C@@H](O[C@H]2[C@H](O)[C@@H](O)C(O)O[C@@H]2CO)[C@H](O)[C@@H](O)[C@@H]1O; InChIKey GUBGYTABKSRVRQ-CUHNMECISA-N

Synonyms: 1-beta-D-Glucopyranosyl-4-D-glucopyranose; 4-(beta-D-glucosido)-D-glucose; 4-O-beta-D-glucopyranosyl--D-glucopyranose; 4-O-beta-D-glucopyranosyl-D-glucopyranose; CPD-15975; Cellobiose; D-(+)-cellobiose; D-celiobiose

KEGG C00185, G00289; MetaCyc CPD-15975; ChEBI 17057; BiGG cellb

Formed in:
- H2O + Cellotriose => D-Glucose + CELB (rxn01051, EC 3.2.1.74)
- H2O => CELB (rxn06271, EC 3.2.1.4, 3.2.1.91)
- H+ [outside] + CELB [outside] <=> H+ [inside] + CELB [inside] (rxn12598)
- H2O + Cellotriose => CELB + beta-D-Glucose (rxn15586, EC 3.2.1.74)
- H2O + Cellotriose => CELB + alpha-D-Glucose (rxn15587, EC 3.2.1.74)
- H2O + 2 Cellulose <=> CELB (rxn15597, EC 3.2.1.4, 3.2.1.91)
- CELB [inside] <=> CELB [outside] (rxn30253)
Consumed in:
- H2O + CELB <=> 2 beta-D-Glucose (rxn00020, EC 3.2.1.21)
- H2O + CELB => 2 D-Glucose (rxn00222, EC 3.2.1.21, 3.2.1.74)
- Phosphate + CELB <=> D-Glucose + Glucose-1-phosphate (rxn00698, EC 2.4.1.20)
- ATP + CELB <=> ADP + H+ + cellobiose 6-phoshate (rxn01049, EC 2.7.1.85)
- O2 + CELB => H2O2 + Cellobiose-1,5-lactone (rxn01050, EC 1.1.99.18)
- CELB <=> D-Glucosyl-D-mannose (rxn01052, EC 5.1.3.11)
- CELB + Chinone => Quinol + Cellobiose-1,5-lactone (rxn01700, EC 1.1.99.18)
- Phosphoenolpyruvate [inside] + CELB [outside] => Pyruvate [inside] + cellobiose 6-phoshate [inside] (rxn05518)
- CELB + A <=> Cellobiose-1,5-lactone + AH2 (rxn06001, EC 1.1.99.18)
- Phosphate + CELB <=> Glucose-1-phosphate + beta-D-Glucose (rxn15566, EC 2.4.1.20)
- Phosphate + CELB <=> Glucose-1-phosphate + alpha-D-Glucose (rxn15567, EC 2.4.1.20)
- H2O + CELB <=> 2 alpha-D-Glucose (rxn15585, EC 3.2.1.74)
- CELB + C15602 <=> Cellobiose-1,5-lactone + p-Hydroquinone (rxn39336)
- ATP + CELB <=> ADP + (Glc)2(P)1 (rxn39635)
- O2 + CELB <=> H2O2 + (Glc)1(Glc-1,5-lactone)1 (rxn39671)
- CELB <=> (Glc)1(Man)1 (rxn39672)
- CELB + A <=> AH2 + (Glc)1(Glc-1,5-lactone)1 (rxn39673)
- CELB + C15602 <=> (Glc)1(Glc-1,5-lactone)1 + p-Hydroquinone (rxn39674)
- H+ [inside] + CELB [outside] + PTSH-PHOSPHORYLATED [inside] <=> Protein-Histidines [inside] + CPD-15978 [inside] (rxn41436)
- ATP + CELB <=> ADP + H+ + CPD-15978 (rxn49442)
- CELB + Sulfur-Acceptors <=> 2 H+ + Cellobiose-1,5-lactone + Donor-H2 (rxn49551)
- H2O + CELB => D-Glucose + beta-D-Glucose (rxn49973)
- CELB [outside] + N(pros)-phospho-L-histidyl-[protein] [inside] <=> CPD-15978 [inside] + L-histidyl-[protein] [inside] (rxn52783)